# Sodium salicylate, dibucaine hydrocholoride and calcium bromide
KEGG drug D04022
Also called: Neo vitacain (TN)

Properties
Component: Sodium salicylate, Dibcaine hydrochloride, Calcium bromide

Efficacy
Pain relief

Classification
Therapeutic category of drugs in Japan > 1  Agents affecting nervous system and sensory organs > 11  Agents affecting central nervous system > 114  Antipyretics and analgesics, anti-inflammatory agents > 1143  Salicylates
Therapeutic category of drugs in Japan > 1  Agents affecting nervous system and sensory organs > 11  Agents affecting central nervous system > 114  Antipyretics and analgesics, anti-inflammatory agents > 1149  Others

Comment
Therapeutic category: 1143 1149
Product: D04022<JP>

Cross-references
PubChem: 17398006
